L-methionine biosynthesis via de novo pathway in Leptospira borgpetersenii serovar Hardjo-bovis (strain JB197)

Class: Amino-acid biosynthesis

Sub-pathway: O-acetyl-L-homoserine from L-homoserine
Step 1 of 1: Homoserine O-acetyltransferase, gene metXA (LBJ_1944), UniProt Q04RK8, EC 2.3.1.31
  L-homoserine + acetyl-CoA = O-acetyl-L-homoserine + CoA [RHEA:13701]
  Location: Cytoplasm
  Function: Transfers an acetyl group from acetyl-CoA to L-homoserine, forming acetyl-L-homoserine.
  Evidence for the pathway: by sequence model
